# Levosalbutamol (INN)
KEGG drug D08124
Also called: Levalbuterol

## Properties
Formula: C13H21NO3
Exact mass: 239.1521
Mol weight: 239.31

## Efficacy
Antiasthmatic, beta2-Adrenergic receptor agonist

## Targets
ADRB2

## Pathways of the targets
Calcium signaling pathway (hsa04020)
cAMP signaling pathway (hsa04024)
Neuroactive ligand-receptor interaction (hsa04080)

## Class
Cardiovascular agent
DG01456  Adrenergic receptor agonist
DG01455  beta-Adrenergic receptor agonist
DG01452  beta2-Adrenergic receptor agonist

## Classification
Drug groups > Cardiovascular agent > DG01456  Adrenergic receptor agonist > DG01455  beta-Adrenergic receptor agonist > DG01452  beta2-Adrenergic receptor agonist > DG01235  Levalbuterol
Target-based classification of drugs > G Protein-coupled receptors > Rhodopsin family > Adrenaline > ADRB2

## Comment
See Salbutamol
Same as: C11770
Chemical structure group: DG01235
Product (DG01235): D02281<US> D04703<US>

## Cross-references
CAS: 34391-04-3
PubChem: 96024814
ChEBI: 8746
PDB-CCD: 68H[PDBj]
LigandBox: D08124
J-GLOBAL: J428.072E
